iroquois-class homeodomain protein IRX
KEGG ortholog K24889
Symbol: IRX

Diseases
Hamamy syndrome (H02234)

Functional classification
KEGG Orthology (KO) > Brite Hierarchies > Protein families: genetic information processing > Transcription factors
Transcription factors > Eukaryotic type > Helix-turn-helix > Homeo domain TALE

Genes in model organisms
Homo sapiens (human): IRX5, IRX2, IRX4, IRX6, IRX3, IRX1
Mus musculus (house mouse): Irx1, Irx2, Irx3, Irx4, Irx5, Irx6
Drosophila melanogaster (fruit fly): ara, mirr, caup
Caenorhabditis elegans (nematode): irx-1
Rattus norvegicus (rat): Irx4, Irx2, Irx1, Irx6, Irx3, Irx5
Danio rerio (zebrafish): irx1b, irx7, irx3a, irx3b, irx2a, irx4a, irx1a, irx5b, irx6a, irx4b, irx5a

References
Christoffels VM et al. Patterning the embryonic heart: identification of five mouse Iroquois homeobox genes in the developing heart. Dev Biol 224:263-74 (2000) doi:10.1006/dbio.2000.9801
